Organism: Homo sapiens
EC: 1.8.-.-
Location: Cell membrane; Cytoplasm; Single-pass membrane protein
General function: Involved in voltage-gated chloride channel activity
Specific function: May insert into membranes and form chloride ion channels. May play a critical role in water-secreting cells, possibly through the regulation of chloride ion transport

## Associated metabolites
Chloride ion

## Gene Ontology
Component: cell part; membrane
Function: voltage-gated chloride channel activity; chloride channel activity; anion channel activity; ion channel activity; ion transmembrane transporter activity; substrate-specific transmembrane transporter activity; transmembrane transporter activity; transporter activity
Process: transport; ion transport; anion transport; inorganic anion transport; establishment of localization; chloride transport

## References
PMID 14702039, PMID 15489334, PMID 10830953, PMID 14597386, PMID 12226712

Protein: Chloride intracellular channel protein 6 (gene CLIC6, UniProt Q96NY7, HMDBP08195, locus 21q22.12); also called Parchorin